Regulon: FMN regulon
Species: Stenotrophomonas maltophilia K279a
Database: RegPrecise 3
Biological process: Riboflavin biosynthesis
Effector: Flavin mononucleotide
Regulator family: RF00050
Regulog: FMN - Xanthomonadales
Regulator type: RNA regulatory element
Size: 2 genes in 1 operons
Method: comparative genomics reconstruction; positions are relative to the first gene's start codon

Regulated operons:
- ribE-ribBA. Element: AACGTCTTCAGGGCG... at -219 (score 104.8). Genes: ribE (Smlt0727): Riboflavin synthase alpha chain (EC 2.5.1.9); ribBA (Smlt0728): 3,4-dihydroxy-2-butanone 4-phosphate synthase / GTP cyclohydrolase II (EC 3.5.4.25).
